MNXR201438: reaction in the MetaNetX namespace

Reaction: hexadecanoyl-CoA (MNXM1106160) + 3-oxosphinganine (MNXM559) = N-hexadecanoyl-3-oxosphinganine (MNXM1376734) + H(+) (MNXM1) + CoA (MNXM727276)
Mass and charge balanced.
Compounds:
- hexadecanoyl-CoA (MNXM1106160; chebi:57379), C37H62N7O17P3S, charge -4, SMILES CCCCCCCCCCCCCCCC(=O)SCCNC(=O)CCNC(=O)[C@H](O)C(C)(C)COP(=O)([O-])OP(=O)([O-])OC[C@H]1O[C@@H](N2C=NC3=C2N=CN=C3N)[C@H](O)[C@@H]1OP(=O)([O-])[O-]
- 3-oxosphinganine (MNXM559; chebi:58299), C18H38NO2, charge 1, SMILES CCCCCCCCCCCCCCCC(=O)[C@@H]([NH3+])CO
- N-hexadecanoyl-3-oxosphinganine (MNXM1376734; chebi:189534), C34H67NO3, charge 0, SMILES CCCCCCCCCCCCCCCC(=O)N[C@@H](CO)C(=O)CCCCCCCCCCCCCCC
- H(+) (MNXM1; mnx:PROTON), H, charge 1, SMILES [H+]
- CoA (MNXM727276; chebi:57287), C21H32N7O16P3S, charge -4, SMILES CC(C)(COP(=O)([O-])OP(=O)([O-])OC[C@H]1O[C@@H](N2C=NC3=C2N=CN=C3N)[C@H](O)[C@@H]1OP(=O)([O-])[O-])[C@@H](O)C(=O)NCCC(=O)NCCS

The same reaction in each source database:
- Rhea 70383: 3-oxosphinganine + hexadecanoyl-CoA = N-hexadecanoyl-3-oxosphinganine + CoA + H(+)
